UFO1 (SGD:S000004553)
GO-CAM causal activity model. Organism: Saccharomyces cerevisiae S288C.

Annotated activities:
- UFO1 acts in SCF-dependent proteasomal ubiquitin-dependent protein catabolic process [PMID 14506225]
- UFO1 acts in cellular response to methylmercury [PMID 17141224]
- UFO1 acts in DNA damage response [PMID 10963670]
- UFO1 has protein-macromolecule adaptor activity [PMID 10582239]
Other statements:
- UFO1 (contributes to ubiquitin-protein transferase activity) [PMID 10582239]
- UFO1 (located in cytoplasm) [PMID 14562095]
- UFO1 (located in nucleus) [PMID 14506225]
- UFO1 (part of SCF ubiquitin ligase complex) [PMID 14747994]